Copy number variation (CNV) genes

Organism: Plasmodium falciparum 3D7
Source: Malaria Parasite Metabolic Pathways (MPMP)

Category: Genetic Information Processing > Translation

Proteins in the map:
- PF3D7_0100500
- PF3D7_0100700: Plasmodium exported protein, unknown function, fragment
- PF3D7_0101900
- PF3D7_0102400
- PF3D7_0102600
- PF3D7_0108500: elm2 domain-containing protein, putative
- PF3D7_0114100: Pfmc-2TM Maurer's cleft two transmembrane protein
- PF3D7_0115100: Plasmodium exported protein (PHISTa), unknown function
- PF3D7_0115500: erythrocyte membrane protein 1 (PfEMP1), pseudogene
- PF3D7_0115600
- PF3D7_0200800
- PF3D7_0201400: Plasmodium exported protein (hyp10), unknown function
- PF3D7_0201600
- PF3D7_0201700: DnaJ protein, putative
- PF3D7_0201800: knob associated heat shock protein 40
- PF3D7_0202100
- PF3D7_0221100
- PF3D7_0221200: Plasmodium exported protein (hyp15), unknown function
- PF3D7_0221300
- PF3D7_0221400: PIR protein stevor
- PF3D7_0221600: Plasmodium exported protein, unknown function, pseudogene
- PF3D7_0221700
- PF3D7_0221900
- PF3D7_0222100
- PF3D7_0222300
- PF3D7_0222400
- PF3D7_0222500
- PF3D7_0222900
- PF3D7_0223300: erythrocyte membrane protein 1 (PfEMP1), exon 2
- PF3D7_0300300
- PF3D7_0300800: rifin PIR protein
- PF3D7_0300900
- PF3D7_0309600: 60S acidic ribosomal protein P2
- PF3D7_0311500: conserved Plasmodium protein, unknown function
- PF3D7_0319100: E3 ubiquitin-protein ligase RBX1, putative
- PF3D7_0323900
- PF3D7_0324100: Pfmc-2TM Maurer's cleft two transmembrane protein
- PF3D7_0324600: PIR protein stevor
- PF3D7_0400900: rifin
- PF3D7_0401400
- PF3D7_0402700
- PF3D7_0407400
- PF3D7_0412000: LITAF-like zinc finger protein, putative
- PF3D7_0420900
- PF3D7_0421900: conserved Plasmodium protein, unknown function
- PF3D7_0425000
- PF3D7_0425100: Plasmodium exported protein (hyp6), unknown function
- PF3D7_0500700
- PF3D7_0501300
- PF3D7_0501400: interspersed repeat antigen
- PF3D7_0521900: conserved Plasmodium protein, unknown function
- PF3D7_0522000: conserved Plasmodium protein, unknown function
- PF3D7_0522100: conserved Plasmodium protein, unknown function
- PF3D7_0522200: transcription initiation factor TFIID subunit 10, putative
- PF3D7_0522300
- PF3D7_0522400: conserved Plasmodium protein, unknown function
- PF3D7_0522500: 50S ribosomal protein L17, apicoplast, putative
- PF3D7_0522600: magnesium transporter NIPA, putative
- PF3D7_0522700: iron-sulfur cluster assembly protein SUFA
- PF3D7_0522800: pre-mRNA-splicing factor BUD31, putative
- PF3D7_0522900
- PF3D7_0523000
- PF3D7_0523100
- PF3D7_0523200: heptatricopeptide repeat-containing protein, putative
- PF3D7_0524700: mitochondrial import receptor subunit TOM22, putative
- PF3D7_0532100
- PF3D7_0532700
- PF3D7_0600100
- PF3D7_0601600: tetratricopeptide repeat protein, putative
- PF3D7_0610400: histone H3
- PF3D7_0617800: histone H2A
- PF3D7_0631000: tetratricopeptide repeat protein, putative
- PF3D7_0632000: rifin
- PF3D7_0632100: rifin
- PF3D7_0632600
- PF3D7_0732100
- PF3D7_0732800
- PF3D7_0833500: erythrocyte membrane protein 1, PfEMP1
- PF3D7_0706400: 60S ribosomal protein L37
- PF3D7_0701600: Pfmc-2TM Maurer's cleft two transmembrane protein
- PF3D7_0702000: Plasmodium exported protein (hyp12), unknown function
- PF3D7_0715500: ATP synthase subunit epsilon, mitochondrial, putative
- PF3D7_0701700
- PF3D7_0702200: lysophospholipase lpl20
- PF3D7_0708100: DNA-directed RNA polymerases I, II, and III subunit RPABC5, putative
- PF3D7_0722700: respiratory chain complex 3 associated protein 1
- PF3D7_0732900: PIR protein rifin
- PF3D7_0800600: Plasmodium exported protein (PHISTa), unknown function
- PF3D7_0825600: cytochrome c oxidase assembly factor 5, putative
- PF3D7_0817800: respiratory chain complex 3 associated protein 3
- PF3D7_0814200: DNA/RNA-binding protein Alba 1
- PF3D7_0805200: IMC-associated apicomplexan protein, putative gamete release protein, putative
- PF3D7_0900500: rifin
- PF3D7_0901200: Plasmodium exported protein, unknown function, fragment
- PF3D7_0912700: conserved Plasmodium protein, unknown function
- PF3D7_0916100: thioredoxin 3
- PF3D7_0928600: conserved Plasmodium protein, unknown function
- PF3D7_0935600: gametocytogenesis-implicated protein
- PF3D7_0935700: Plasmodium exported protein, unknown function
- PF3D7_0935800: cytoadherence linked asexual protein 9
- PF3D7_0936000
- PF3D7_0936100
- PF3D7_0936300: ring-exported protein 3
- PF3D7_0936400: ring-exported protein 4
- PF3D7_0936800: Plasmodium exported protein (PHISTc), unknown function
- PF3D7_0936900
- PF3D7_0937100: Plasmodium exported protein, unknown function
- PF3D7_1000700
- PF3D7_1007600: conserved Plasmodium protein, unknown function
- PF3D7_1039600
- PF3D7_1039700: Pfmc-2TM Maurer's cleft two transmembrane protein
- PF3D7_1040100: rifin
- PF3D7_1040500: rifin
- PF3D7_1040600: rifin
- PF3D7_1101300: rifin
- PF3D7_1101700: Pfmc-2TM Maurer's cleft two transmembrane protein
- PF3D7_1102800: early transcribed membrane protein 11.2
- PF3D7_1105000
- PF3D7_1109900: 60S ribosomal protein L36
- PF3D7_1112900: conserved protein, unknown function
- PF3D7_1133000: conserved Plasmodium protein, unknown function
- PF3D7_1141200: ATP synthase-associated protein
- PF3D7_1144000: 40S ribosomal protein S21
- PF3D7_1148800: Plasmodium exported protein (hyp11), unknown function
- PF3D7_1149700: Plasmodium exported protein (PHISTa), unknown function
- PF3D7_1115100: conserved Plasmodium protein, unknown function
- PF3D7_1219800: conserved Plasmodium protein, unknown function
- PF3D7_1223600: conserved Plasmodium protein, unknown function
- PF3D7_1223700: vacuolar iron transporter. VIT
- PF3D7_1223800: citrate/oxoglutarate carrier protein, putative
- PF3D7_1223900: 50S ribosomal protein L24, putative
- PF3D7_1253100: Plasmodium exported protein (PHISTa), unknown function
- PF3D7_1253200: hypothetical protein
- PF3D7_1253300
- PF3D7_1253500: Plasmodium exported protein, unknown function
- PF3D7_1253800: Plasmodium exported protein (PHISTa), unknown function
- PF3D7_1253900
- PF3D7_1372500
- PF3D7_1372900
- PF3D7_1301300
- PF3D7_1301700: cx3cl1-binding protein 2, gametocyte exported protein 7, GEXP7
- PF3D7_1301000
- PF3D7_1301200: glycophorin binding protein
- PF3D7_1302000: EMP1-trafficking protein
- PF3D7_1341200: 60S ribosomal protein L18, putative
- PF3D7_1357100: elongation factor 1-alpha
- PF3D7_1366000: conserved Plasmodium protein, unknown function
- PF3D7_1401000: GBPH protein
- PF3D7_1401100: DnaJ protein, putative
- PF3D7_1404300: secreted ookinete adhesive protein, putative
- PF3D7_1420000: splicing factor 3B subunit 4, putative
- PF3D7_1435900: conserved Plasmodium protein, unknown function
- PF3D7_1462000: thioredoxin-like protein
- PF3D7_1462200: conserved Plasmodium protein, unknown function
- PF3D7_1476400
- PF3D7_1477100: Plasmodium exported protein (hyp6), unknown function
- PF3D7_1479100: Plasmodium exported protein, unknown function
- PF3D7_1479200: Plasmodium exported protein (PHISTa), unknown function
